Organism: Geotalea uraniireducens (strain Rf4) (Geobacter uraniireducens)

Sub-pathway: L-histidine from 5-phospho-alpha-D-ribose 1-diphosphate
Step 1 of 9: ATP phosphoribosyltransferase, gene hisG (Gura_3242), UniProt A5G6I5, EC 2.4.2.17
  1-(5-phospho-beta-D-ribosyl)-ATP + diphosphate = 5-phospho-alpha-D-ribose 1-diphosphate + ATP [RHEA:18473]
  Cofactors: Mg(2+)
  Regulation: Feedback inhibited by histidine.
  Location: Cytoplasm
  Evidence for the pathway: by sequence model
Step 3 of 9: Phosphoribosyl-AMP cyclohydrolase, gene hisI (Gura_3243), UniProt A5G6I6, EC 3.5.4.19
  1-(5-phospho-beta-D-ribosyl)-5'-AMP + H2O = 1-(5-phospho-beta-D-ribosyl)-5-[(5-phospho-beta-D-ribosylamino)methylideneamino]imidazole-4-carboxamide [RHEA:20049]
  Cofactors: Mg(2+), Zn(2+)
  Location: Cytoplasm
  Function: Catalyzes the hydrolysis of the adenine ring of phosphoribosyl-AMP.
  Evidence for the pathway: by sequence model
Step 4 of 9: 1-(5-phosphoribosyl)-5-[(5-phosphoribosylamino)methylideneamino] imidazole-4-carboxamide isomerase, gene hisA (Gura_4054), UniProt A5G8T0, EC 5.3.1.16
  1-(5-phospho-beta-D-ribosyl)-5-[(5-phospho-beta-D-ribosylamino)methylideneamino]imidazole-4-carboxamide = 5-[(5-phospho-1-deoxy-D-ribulos-1-ylimino)methylamino]-1-(5-phospho-beta-D-ribosyl)imidazole-4-carboxamide [RHEA:15469]
  Location: Cytoplasm
  Evidence for the pathway: by sequence model
Step 5 of 9: Imidazole glycerol phosphate synthase subunit HisF, gene hisF (Gura_4053), UniProt A5G8S9, EC 4.3.2.10
  5-[(5-phospho-1-deoxy-D-ribulos-1-ylimino)methylamino]-1-(5-phospho-beta-D-ribosyl)imidazole-4-carboxamide + L-glutamine = D-erythro-1-(imidazol-4-yl)glycerol 3-phosphate + 5-amino-1-(5-phospho-beta-D-ribosyl)imidazole-4-carboxamide + L-glutamate + H(+) [RHEA:24793]
  Location: Cytoplasm
  Evidence for the pathway: by sequence model
Step 6 of 9: Imidazoleglycerol-phosphate dehydratase, gene hisB (Gura_4056), UniProt A5G8T2, EC 4.2.1.19
  D-erythro-1-(imidazol-4-yl)glycerol 3-phosphate = 3-(imidazol-4-yl)-2-oxopropyl phosphate + H2O [RHEA:11040]
  Location: Cytoplasm
  Evidence for the pathway: by sequence model
Step 7 of 9: Histidinol-phosphate aminotransferase, gene hisC (Gura_4286), UniProt A5G9G1, EC 2.6.1.9
  L-histidinol phosphate + 2-oxoglutarate = 3-(imidazol-4-yl)-2-oxopropyl phosphate + L-glutamate [RHEA:23744]
  Cofactors: pyridoxal 5'-phosphate
  Evidence for the pathway: by sequence model

Pathway: L-histidine biosynthesis (amino-acid biosynthesis) in Geotalea uraniireducens (strain Rf4) (Geobacter uraniireducens).
